octadenoyl-acp (cpd16629) in ModelSEED biochemistry

Formed in:
- NADH + (2E)-Octadecenoyl-[acp] <=> NAD + octadenoyl-acp (rxn12322)
Consumed in:
- H2O + octadenoyl-acp <=> ocdca + ACP (rxn12323)
- 0.62 Dodecanoyl-ACP + 0.18 hexadecanoyl-acp + 0.1 octadenoyl-acp + 0.1 cis-octadec-9-enoyl-acp <=> generic acyl-acp for lipopolysaccharides (rxn12331)
- 0.1 hexadecanoyl-acp + 0.2 cis-hexadec-7-enoyl-acp + 0.1 octadenoyl-acp + 0.6 cis-octadec-9-enoyl-acp <=> generic acyl-acp for phospholipids (rxn12338)
- 0.022 Myristoyl-ACP + 0.717 hexadecanoyl-acp + 0.052 cis-hexadec-7-enoyl-acp + 0.06 octadenoyl-acp + 0.149 cis-octadec-9-enoyl-acp <=> generic acyl-acp for triacylglycerols (rxn12342)